Subunit: DNASE1L3
Organism: Homo sapiens

Complexes listed under this subunit:
1. DNASE1L3 x4 [PDB; PDB:7kiu]